# Cdk4
Organism: Mus musculus
Protein name: Cyclin-dependent kinase 4

Ligands in cell-cell communication lists:
- Rb1 (Retinoblastoma-associated protein): listed by Ding 2016